bZIP transcription factor complex, ATF6-ATF6
Organism: Homo sapiens
Complex Portal accession: CPX-6593
Also called: ATF6alpha transcription factor complex; ATF6A transcription factor complex
Assembly: Homodimer

Transcription factor complex which binds to a specific DNA consensus sequence to regulate transcription. ATF6 is a master regulator of one of the three main branches of the endoplasmic reticulum (ER) unfolded protein response, regulating numerous genes that restore ER protein-folding capacity, after which it is rapidly degraded.

Properties: In its transcriptionally inactive state, ATF6 is anchored in the ER partly by binding to the chaperone, glucose-regulated protein 78, HSPA5 (P11021), forming oligomers via intermolecular disulfide bonds between conserved cysteine residues in its luminal domain. When HSPA5 binds to unfolded proteins, the disulfide bonds in ATF6 are reduced, which decreases ATF6 oligomerization, leading to the translocation of monomeric ATF6 to the Golgi, where it is proteolytically cleaved by the MBTPS1 (Q14703) and MBTPS2 (O43462) proteases, resulting in a soluble N-terminal region which is capable of entering the nucleus. Dimerization is mediated by the basic leucine-zipper (bZIP) 60-80 amino acid domain, consisting of a highly conserved DNA binding basic region and a more diversified leucine zipper dimerization region. The latter domain adopts an alpha helical structure where leucine, or leucine-like, side chains line up on the same side of the helix and interact with the alpha helix of the leucine zipper of the other family member to enable dimer formation.

Gene Ontology: RNA polymerase II transcription regulatory region sequence-specific DNA binding (GO:0000977); RNA polymerase II transcription regulator complex (GO:0090575); nucleus (GO:0005634); DNA-binding transcription factor activity, RNA polymerase II-specific (GO:0000981); regulation of transcription by RNA polymerase II (GO:0006357); ATF6-mediated unfolded protein response (GO:0036500)

Components:
- ATF6 (Cyclic AMP-dependent transcription factor ATF-6 alpha, UniProt P18850), 2 copies

Evidence: physical interaction evidence used in manual assertion (ECO:0000353); intact:EBI-26586908
References: PMID 28186491, PMID 23661758, PMID 32046286